# cap3/cap4 methyltransferase
KEGG ortholog K18777
Symbol: MTR3, MT57
EC: 2.1.1.-

## Functional classification
- KEGG Orthology (KO) > Brite Hierarchies > Protein families: genetic information processing > Messenger RNA biogenesis
- Messenger RNA biogenesis > Eukaryotic type > mRNA processing factors > 5' end processing > Capping factors

## References
- Arhin GK et al. A protein related to the vaccinia virus cap-specific methyltransferase VP39 is involved in cap 4 modification in Trypanosoma brucei. RNA 12:53-62 (2006) doi:10.1261/rna.2223406
